Promising Biomarkers of Radiation-Induced Lung Injury: A Review
Promising Biomarkers of Radiation-Induced Lung Injury: A Review. Xinglong Liu, et al. Biomedicines. 2021 Sep;9(9):1181. PMC8470495, F1

Illustration of the main mechanisms of radiation-induced lung injury. Radiation-induced lung injury contains three inseparable phases along with time: (1) acute radiation responses; (2) radiation pneumonitis; and (3) pulmonary fibrosis. Once exposed to ionizing radiation, cell damage occurs in the alveolar and vascular epithelium. Subsequently, inflammatory cells such as macrophages, neutrophils, monocytes, and lymphocytes are recruited to the damaged tissue with the upregulation of chemotactic factors and adhesion molecules. Cytokines, including TNF-α, IL-1β, IL-6, IL-8, IL-4, and VEGF, are secreted and released to promote inflammation or tissue restoration concurrently. Radiation pneumonitis occurs due to an imbalance between restoration and inflammation. Radiation-induced ROS stimulates downstream signaling via the ERK/GSK-3β/snail axis. Increased GSK-3β then activates TGF-β and leads to an increase in β-catenin levels, which maintains stemness of type II AEC and promotes its differentiation into fibroblasts. Additionally, IGFBP7 is enhanced by TGF-β and is involved in the EMT of AECs through the ERK signaling pathway. Several other molecules, such as αvβ6 integrin and VTN, and signaling pathways, such as the PI3K/AKT/mTOR axis, can also promote the expression of TGF-β. Abundant TGF-β induces fibroblast proliferation and differentiation into myofibroblasts, and promotes collagen synthesis. Excessive deposition of ECM eventually results in pulmonary fibrosis. Abbreviations: IR: Ionizing radiation; RNS: Reactive nitrogen species; ROS: Reactive oxygen species; DAMPs: Damage-associated molecular patterns; HMGB1: High-mobility group box 1; TNF: Tumor necrosis factor; IL: Interleukin; TGF: Transforming growth factor; INF: Interferon; IGF: Insulin-like growth factor; AEC: Alveolar epithelial cells; M1: Classic activated macrophages; M2: Alternatively activated macrophages; MMP: Matrix metalloproteinases; M-CSF: Macrophage colony-stimulating factor; PDGF: Platelet-derived growth factor; VEGF: Vascular endothelial growth factor; IGFBP7: Insulin-like growth factor binding protein 7; VTN: Vitronectin; αvβ6: αvβ6 integrin; ERK: Extracellular regulated protein kinases; GSK-3β: Glycogen synthase kinase-3 beta; ECM: extracellular matrix; EMT: Epithelial-mesenchymal transformation; ET-1: Endothelin-1; PAI-1: Plasminogen activator inhibitor-1; KL-6: Krebs von den Lungen-6; SP-D: surfactant protein D.

Candidate Homo sapiens genes, from OCR of the figure and alias matching: HMGB1, IGFBP7, CTNNB1, MTOR, NIN, VTN, IGF1
